Organism: Vibrio vulnificus (strain CMCP6)

Sub-pathway: CDP-diacylglycerol from sn-glycerol 3-phosphate
Step 1 of 3: Glycerol-3-phosphate acyltransferase, gene plsB (VV1_1165), UniProt Q8DD48, EC 2.3.1.15
  sn-glycerol 3-phosphate + an acyl-CoA = a 1-acyl-sn-glycero-3-phosphate + CoA [RHEA:15325]
  Location: Cell inner membrane; Peripheral membrane protein; Cytoplasmic side
  Evidence for the pathway: by sequence model

Pathway: CDP-diacylglycerol biosynthesis (phospholipid metabolism) in Vibrio vulnificus (strain CMCP6).
